Reaction: alpha,alpha-trehalose (MNXM1364185) + mycolate (MNXM62714) + Keto mycolate (2 cyclopropanated rings) (MNXM7466) = Trehalose dimycolate (alpha mycolate + methoxymycolate) (MNXM3107) + 2 H2O (WATER)
Not balanced or not checked.
Compounds:
- alpha,alpha-trehalose (MNXM1364185; chebi:16551), C12H22O11, charge 0, SMILES OC[C@H]1O[C@H](O[C@H]2O[C@H](CO)[C@@H](O)[C@H](O)[C@H]2O)[C@H](O)[C@@H](O)[C@@H]1O
- mycolate (MNXM62714; chebi:25436)
- Keto mycolate (2 cyclopropanated rings) (MNXM7466; biggM:kmycolate)
- Trehalose dimycolate (alpha mycolate + methoxymycolate) (MNXM3107; biggM:tdm4)
- H2O (WATER; mnx:WATER), H2O, charge 0, SMILES [H]O[H]

The same reaction in each source database:
- BiGG: 2 H2O H2O + Trehalose dimycolate (alpha mycolate + methoxymycolate) = 2 H+ + Trehalose + Mycolate  (2 cyclopropanated rings) + Keto mycolate (2 cyclopropanated rings)
- ModelSEED: 2 H+ + TRHL + keto mycolate (2 cyclopropanated rings) + mycolate (2 cyclopropanated rings) = 2 H2O + trehalose dimycolate (alpha mycolate+methoxymycolate)

Names: trehalose dimycolate synthesis

Source identifiers: BiGG TDMS4, ModelSEED rxn10758
MetaNetX MNXR188898
